Curated chemical-gene interactions, Comparative Toxicogenomics Database
Organism: Homo sapiens

The compound results in decreased expression of mRNA:
- ABCB1, ABCD3, ABCF2, ACAA2, ACAT2, ACHE, ACLY, ADD1, ADORA2A, AGRN, AHCY, AK3, AKAP9, ALDOA, AMACR, APP, ASCL1, ASL, ATP1B1, ATP5PO, ATP6V0A2, ATP6V0E1, B2M, BAG1, BCHE, BCL2L1, BEX3, CACNG4, CALM1, CALM3, CD24, CD9, CDK5, CHRNA3, CHRNB1, CHRNB4, CKLF, CLCN3, CLNS1A, CLU, COL3A1, COX15, COX6A1, CREB3, CST3, CSTB, CTSD, CUL4B, CXCR4, DAG1, DBH, DBN1, DDC, DGUOK, DLK1, DNAJA1, DNAJB2, DYNLL1, EFNA4, EID1, EIF2B1, ELP1, ENTPD8, ETFB, F12, FBLN1, FEV, FTH1, GABARAP, GABRR1, GAP43, GCH1, GLS, GLUD1, GLUL, GNAS, GPI, GSTA4, GSTT2, GSTZ1, HADHA, HSPA4, HTR1E, IDS, IFRD1, ILF2, INSIG1, IQGAP1, IRF2, ITM2B, ITPR1, KAT5, KAT6B, KCNJ8, LAMP2, LAMTOR2, LITAF, MAP2K2, MAPT, MARCKS, MCL1, MFAP4, MFN1, MPDU1, MPZL1, MRPS28, MTMR2, NACA, NCOR1, NDUFS4, NGRN, NMU, NOTCH2, NQO1, NQO2, NRCAM, NRP1, OLR1, P4HB, PANK3, PARK7, PARL, PCMT1, PDHB, PEMT, PFKP, PLA2G5, PLTP, PMP22, PNMA1, POR, PPP1CA, PPT1, PRSS12, PSEN1, PSEN2, PSMA3, PSMD8, PTPRR, PTS, RANBP1, RFXANK, RGS4, RTN3, SCARB2, SCD, SDCBP, SERPINI1, SGK1, SLC20A1 (PMID 19522546)
- SLC6A15, SNCA, SOCS5, SPAST, STMN2, STX4, TBCC, TCFL5, TFRC, TMED10, TMSB15A, TOP2A, TPM1, TSPAN3, TUBG1, UBE2G1, UBE2M, UCHL3, USP14, VAMP3, YWHAB, YWHAE, ZEB1, ZNF532 (PMID 19522546)

The compound results in increased expression of mRNA:
- ABCF2, ACAT2, ADORA1, AKAP9, APBB3, APLP1, APOC4, APOE, ASCL1, ATP9B, BAG1, BAX, BCL2L1, BPTF, CACNG4, CALM1, CASP4, CCR1, CD24, CDK5, CEPT1, CFLAR, CHRNE, CKLF, CNR2, COX15, CSTB, CUL4B, CYC1, DGUOK, DNAJA1, DRD5, DYNLL1, EID1, ETFB, ETS2, FCER1A, FEV, GABARAP, GABRG3, GADD45A, GLRA1, GLUL, GPR27, GRIK5, GRIN2B, GSTM5, HIPK2, HSPA4, IFI16, IFNA7, IL17RC, IL22RA1, IL27RA, ILF2, INSIG1, KAT6B, KCNJ8, LIN7C, LRP8, MCL1, MFAP4, MUSK, NOSIP, NRP1, NTRK2, NTRK3, OLR1, OSMR, PDHB, PLA2G5, PLA2G6, PLAA, PNMA1, POR, PRKCB, PSMA3, RASGRP2, SCD, SCN10A, SOCS5, SYT1, TBCC, TM2D1, TNFRSF6B, TNFRSF9, TRAF5, TRPM3, VDAC1, YWHAB (PMID 19522546)

The compound binds to protein:
- DDC, GAD1, GAD2, HDC (PMID 35151785)
- ALB (PMID 17188226)
- BCHE (PMID 19715348)
- TF (PMID 18930948)

The compound results in decreased expression of protein:
- CD9, DDC, PSEN1 (PMID 19522546)

The compound analog results in decreased activity of protein:
- ACHE (PMID 19429253)
- BCHE (PMID 19715346)

The compound metabolite results in decreased activity of protein:
- ACHE (PMID 22982773)
- BCHE (PMID 17698511)

The compound results in decreased activity of protein:
- ACHE (PMID 17370251)
- BCHE (PMID 17698511)

The compound results in increased phosphorylation of protein:
- ACHE, BCHE (PMID 22247004)

The compound results in increased expression of protein:
- APOE, ETS2 (PMID 19522546)

The compound results in increased activity of protein:
- ACHE (PMID 19522546)

The compound results in increased metabolism of protein:
- ACHE (PMID 20156428)

The compound results in increased metabolism of protein mutant form:
- ACHE (PMID 20156428)

Interactions in context:
- 1-((4-(aminocarbonyl)pyridinio)trimethylene)-2-((hydroxyimino)methyl)pyridinium inhibits the reaction [the compound results in decreased activity of ACHE protein] (PMID 27129421)
- 4-amino-2-((diethylamino)methyl)phenol analog inhibits the reaction [the compound results in decreased activity of ACHE protein] (PMID 30312685)
- asoxime chloride affects the reaction [the compound results in decreased activity of ACHE protein] (PMID 25451328)
- asoxime chloride binds to [the compound binds to ACHE protein] (PMID 33538594)
- asoxime chloride inhibits the reaction [the compound analog results in decreased activity of ACHE protein] (PMID 19429253, 20105433, 22982773)
- asoxime chloride inhibits the reaction [the compound metabolite results in decreased activity of ACHE protein] (PMID 22982773)
- asoxime chloride inhibits the reaction [the compound results in decreased activity of ACHE protein] (PMID 17370251, 20433814, 20669006)
- benzohydroxamic acid analog inhibits the reaction [the compound results in decreased activity of ACHE protein] (PMID 27129421)
- Cholinesterase Reactivators inhibits the reaction [the compound binds to and results in decreased activity of ACHE protein] (PMID 22975155)
- diacetylmonoxime inhibits the reaction [the compound binds to and results in decreased activity of ACHE protein] (PMID 22975155)
- Donepezil inhibits the reaction [asoxime chloride inhibits the reaction [the compound results in decreased activity of ACHE protein]] (PMID 25522658)
- Donepezil promotes the reaction [Obidoxime Chloride inhibits the reaction [the compound results in decreased activity of ACHE protein]] (PMID 25522658)
- Edrophonium inhibits the reaction [asoxime chloride inhibits the reaction [the compound results in decreased activity of ACHE protein]] (PMID 25522658)
- Edrophonium promotes the reaction [Obidoxime Chloride inhibits the reaction [the compound results in decreased activity of ACHE protein]] (PMID 25522658)
- Galantamine inhibits the reaction [asoxime chloride inhibits the reaction [the compound results in decreased activity of ACHE protein]] (PMID 25522658)
- Galantamine promotes the reaction [Obidoxime Chloride inhibits the reaction [the compound results in decreased activity of ACHE protein]] (PMID 25522658)
- HLo 7 affects the reaction [the compound results in decreased activity of ACHE protein] (PMID 25451328)
- Imipramine inhibits the reaction [asoxime chloride inhibits the reaction [the compound results in decreased activity of ACHE protein]] (PMID 25522658)
- Imipramine promotes the reaction [Obidoxime Chloride inhibits the reaction [the compound results in decreased activity of ACHE protein]] (PMID 25522658)
- isonitrosoacetone inhibits the reaction [the compound binds to and results in decreased activity of ACHE protein] (PMID 22975155)
- isonitrosoacetone inhibits the reaction [the compound results in decreased activity of ACHE protein] (PMID 21930118)
- N,N'-monomethylenebis(pyridiniumaldoxime) affects the reaction [the compound results in decreased activity of ACHE protein] (PMID 38446233)
- N,N'-monomethylenebis(pyridiniumaldoxime) inhibits the reaction [the compound binds to and results in decreased activity of ACHE protein] (PMID 22975155)
- N,N'-monomethylenebis(pyridiniumaldoxime) inhibits the reaction [the compound results in decreased activity of ACHE protein] (PMID 20433814, 20888357, 25451328)
- N,N'-p-xylene-bis-((2,2'-hydroxyiminomethyl)pyridinium) dibromide inhibits the reaction [the compound results in decreased activity of ACHE protein] (PMID 20688148)
- Obidoxime Chloride affects the reaction [the compound results in decreased activity of ACHE protein] (PMID 38446233)
- [Obidoxime Chloride co-treated with asoxime chloride] inhibits the reaction [the compound results in decreased activity of ACHE protein] (PMID 27153754)
- Obidoxime Chloride inhibits the reaction [the compound analog results in decreased activity of ACHE protein] (PMID 19429253, 20105433, 22982773)
- Obidoxime Chloride inhibits the reaction [the compound metabolite results in decreased activity of ACHE protein] (PMID 22982773)
- Obidoxime Chloride inhibits the reaction [the compound results in decreased activity of ACHE protein] (PMID 17370251, 20688148, 22230262)
- Oximes analog inhibits the reaction [the compound results in decreased activity of ACHE protein] (PMID 21504785)
- PON1 protein inhibits the reaction [the compound results in decreased activity of ACHE protein] (PMID 21329748)
- pralidoxime affects the reaction [the compound results in decreased activity of ACHE protein] (PMID 38446233)
- Pralidoxime Compounds inhibits the reaction [the compound results in decreased activity of ACHE protein] (PMID 27129421)
- pralidoxime inhibits the reaction [the compound analog results in decreased activity of ACHE protein] (PMID 25743373)
- pralidoxime inhibits the reaction [the compound binds to and results in decreased activity of ACHE protein] (PMID 22975155)
- pralidoxime inhibits the reaction [the compound results in decreased activity of ACHE protein] (PMID 20433814, 20688148, 23073172)
- pralidoxime metabolite inhibits the reaction [the compound results in decreased activity of ACHE protein] (PMID 23073172)
- pyridine-4-aldoxime analog inhibits the reaction [the compound results in decreased activity of ACHE protein] (PMID 26070418)
- RS194B analog inhibits the reaction [the compound binds to and results in decreased activity of ACHE protein] (PMID 22975155)
- RS194B inhibits the reaction [the compound analog results in decreased activity of ACHE protein] (PMID 28693885)
- RS194B inhibits the reaction [the compound binds to and results in decreased activity of ACHE protein] (PMID 22975155)
- RS41A inhibits the reaction [the compound binds to and results in decreased activity of ACHE protein] (PMID 22975155)
- the compound binds to and results in decreased activity of ACHE protein (PMID 22975155, 33538594)
- Trimedoxime affects the reaction [the compound results in decreased activity of ACHE protein] (PMID 38446233)
- Trimedoxime inhibits the reaction [the compound results in decreased activity of ACHE protein] (PMID 33517499)
- asoxime chloride affects the reaction [the compound results in decreased activity of BCHE protein] (PMID 38446233)
- asoxime chloride inhibits the reaction [the compound results in decreased activity of BCHE protein] (PMID 30763608)
- BCHE protein results in decreased susceptibility to the compound (PMID 26145887)
- N,N'-monomethylenebis(pyridiniumaldoxime) affects the reaction [the compound results in decreased activity of BCHE protein] (PMID 38446233)
- N,N'-monomethylenebis(pyridiniumaldoxime) inhibits the reaction [the compound analog inhibits the reaction [BCHE protein results in increased hydrolysis of Butyrylthiocholine]] (PMID 21802514)
- N,N'-monomethylenebis(pyridiniumaldoxime) inhibits the reaction [the compound analog results in decreased activity of BCHE protein] (PMID 21802514)
- Obidoxime Chloride affects the reaction [the compound results in decreased activity of BCHE protein] (PMID 38446233)
- Obidoxime Chloride inhibits the reaction [the compound results in decreased activity of BCHE protein] (PMID 30763608)
- Oximes analog inhibits the reaction [the compound results in decreased activity of BCHE protein] (PMID 31863869)
- PON1 protein inhibits the reaction [the compound results in decreased activity of BCHE protein] (PMID 21329748)
- pralidoxime affects the reaction [the compound results in decreased activity of BCHE protein] (PMID 38446233)
- pralidoxime inhibits the reaction [the compound analog inhibits the reaction [BCHE protein results in increased hydrolysis of Butyrylthiocholine]] (PMID 21802514)
- pralidoxime inhibits the reaction [the compound analog results in decreased activity of BCHE protein] (PMID 21802514)
- the compound analog inhibits the reaction [BCHE protein results in increased hydrolysis of Butyrylthiocholine] (PMID 21802514)
- the compound analog promotes the reaction [the compound binds to BCHE protein] (PMID 19715348)
- Trimedoxime affects the reaction [the compound results in decreased activity of BCHE protein] (PMID 38446233)
- CES1 protein affects the metabolism of and results in decreased activity of the compound (PMID 12679808)
- the compound binds to [DDC protein binds to Pyridoxal Phosphate] (PMID 35151785)
- the compound binds to [GAD1 protein binds to Pyridoxal Phosphate] (PMID 35151785)
- the compound binds to [GAD2 protein binds to Pyridoxal Phosphate] (PMID 35151785)
- the compound binds to [HDC protein binds to Pyridoxal Phosphate] (PMID 35151785)
- PEPD protein results in increased hydrolysis of the compound (PMID 20176006, 22120822, 22677456)
- PON1 protein mutant form results in decreased susceptibility to the compound (PMID 23159884)
- PON1 protein mutant form results in increased hydrolysis of the compound (PMID 23159884)
- PON1 protein results in increased hydrolysis of the compound (PMID 16331452, 20176006, 23159884)

Effects on cell and tissue processes:
- asoxime chloride inhibits the reaction [the compound results in decreased cholinesterase activity], in Intestine, Small (PMID 30763608)
- asoxime chloride inhibits the reaction [[the compound results in decreased cholinesterase activity] which results in decreased activity of ACHE protein], in Intestine, Small (PMID 30763608)
- asoxime chloride inhibits the reaction [[the compound results in decreased cholinesterase activity] which results in decreased activity of BCHE protein], in Intestine, Small (PMID 30763608)
- Obidoxime Chloride inhibits the reaction [the compound results in decreased cholinesterase activity], in Intestine, Small (PMID 30763608)
- Obidoxime Chloride inhibits the reaction [[the compound results in decreased cholinesterase activity] which results in decreased activity of ACHE protein], in Intestine, Small (PMID 30763608)
- Obidoxime Chloride inhibits the reaction [[the compound results in decreased cholinesterase activity] which results in decreased activity of BCHE protein], in Intestine, Small (PMID 30763608)
- the compound results in decreased cholinesterase activity, in Intestine, Small (PMID 30763608)
- [the compound results in decreased cholinesterase activity] which results in decreased activity of ACHE protein, in Intestine, Small (PMID 30763608)
- [the compound results in decreased cholinesterase activity] which results in decreased activity of BCHE protein, in Intestine, Small (PMID 30763608)
- the compound inhibits the reaction [[Tretinoin results in increased neuron differentiation] which results in increased activity of ACHE protein], in Neurons, Cell Line, Tumor (PMID 37221426)
- asoxime chloride inhibits the reaction [the compound results in increased smooth muscle contraction], in Intestine, Small (PMID 30763608)
- Atropine inhibits the reaction [the compound results in increased smooth muscle contraction], in Intestine, Small (PMID 30763608)
- MB327 inhibits the reaction [the compound results in increased smooth muscle contraction], in Intestine, Small (PMID 30763608)
- Obidoxime Chloride inhibits the reaction [the compound results in increased smooth muscle contraction], in Intestine, Small (PMID 30763608)
- the compound results in increased smooth muscle contraction, in Intestine, Small (PMID 30763608)
- Scopolamine inhibits the reaction [the compound results in increased smooth muscle contraction], in Intestine, Small (PMID 30763608)

Compound: Sarin (MeSH D012524)
